Pathway enrichment analysis in gastric cancer
In silico prediction of paradoxical effect for oxaliplatin in gastric cancer patients based on their transcriptomic profile. Fatemeh Khara, et al. Res Pharm Sci. 2025 Aug;20(4). PMC12419565, F4

Pathway enrichment analysis in gastric cancer. KEGG, Reactome, and Wiki Pathways analysis of (A) upregulated and (B) downregulated genes. The color of nodes indicates the P-value, and the enrichment shows only significant pathways (P-value < 0.05). Darker and lighter color nodes indicate a P-value < 0.001 and P-value < 0.001-0.05, respectively

Text mining of the figure suggests these Homo sapiens genes: MMP10, MMP3, KCNE2, GHRL, KCNJ16, KCNJ15, MYRIP, ATP4B, SST, CHRM3, CCKBR, CPE
